Curated chemical-gene interactions, Comparative Toxicogenomics Database
Organism: Homo sapiens

The compound results in decreased expression of protein:
- BIRC2, BIRC3, BIRC7, XIAP (PMID 38717057)

The compound results in increased phosphorylation of protein:
- MAPK1, MAPK3, MAPK8 (PMID 38717057)

The compound results in increased cleavage of protein:
- CASP1 (PMID 38717057)

Interactions in context:
- the compound results in decreased expression of and results in increased cleavage of CASP3 protein (PMID 38717057)
- the compound results in decreased expression of and results in increased cleavage of CASP8 protein (PMID 38717057)
- the compound results in decreased expression of and results in increased cleavage of CASP9 protein (PMID 38717057)
- the compound results in decreased expression of and results in increased cleavage of PARP1 protein (PMID 38717057)

Effects on cell and tissue processes:
- the compound results in increased apoptotic process, in HeLa Cells (PMID 38717057)
- the compound results in increased apoptotic process, in Cervix Uteri, Cell Line, Tumor (PMID 38717057)
- [the compound results in increased apoptotic process] which affects DNA conformation change, in HeLa Cells (PMID 38717057)
- [the compound results in increased apoptotic process] which affects DNA conformation change, in Cervix Uteri, Cell Line, Tumor (PMID 38717057)
- the compound results in decreased cholesterol metabolic process, in HeLa Cells (PMID 38717057)
- the compound results in decreased cholesterol metabolic process, in Cervix Uteri, Cell Line, Tumor (PMID 38717057)

Compound: deoxyshikonin (MeSH C056013)
